An overview of constructing influential miRNA-GeneSignature interactions
Using context-specific effect of miRNAs to identify functional associations between miRNAs and gene signatures. Mohammed Alshalalfa, et al. BMC Bioinformatics. 2013;14(Suppl 12):S1-S1. PMC3848857, F1

An overview of constructing influential miRNA-GeneSignature interactions. A. miRNA gene signature is identified by transfecting cells with pre-miRNA and then identify gene down-regulated upon the transfection. B. Using the context-specific effects of miRNAs (genes affected by miRNAs directly and indirectly) to build functional associations between miRNAs and GeneSignatures via elastic-net regression model. This step sheds light on the functional associations between miRNA and pathways, miRNAs and diseases. It is also used as a miRNA enrichment method to identify miRNAs whose targets are enriched in gene lists. Using miRNA-gene networks and disease or pathway gene networks, the model predicts functional interactions between diseases and miRNAs or pathways and miRNAs.
